2-(2-(4-(4-nitrobenzyloxy)phenyl)ethyl)isothiourea methanesulfonate
Mus musculus, Comparative Toxicogenomics Database, MeSH C101670

Interactions in context:
- 2-(2-(4-(4-nitrobenzyloxy)phenyl)ethyl)isothiourea methanesulfonate affects the reaction [Ptychodiscus brevis T2 toxin affects the phosphorylation of MAPK1 protein] (PMID 15086530)
- 2-(2-(4-(4-nitrobenzyloxy)phenyl)ethyl)isothiourea methanesulfonate affects the reaction [Ptychodiscus brevis T2 toxin affects the phosphorylation of MAPK3 protein] (PMID 15086530)

Effects on cell and tissue processes:
- 2-(2-(4-(4-nitrobenzyloxy)phenyl)ethyl)isothiourea methanesulfonate inhibits the reaction [Ptychodiscus brevis T2 toxin results in increased calcium ion import], in Embryo, Mammalian, Neocortex, Neurons, Cells, Cultured (PMID 15086530)
- [Nifedipine co-treated with 2-(2-(4-(4-nitrobenzyloxy)phenyl)ethyl)isothiourea methanesulfonate] inhibits the reaction [Ptychodiscus brevis T2 toxin results in increased calcium ion import], in Embryo, Mammalian, Neocortex, Neurons, Cells, Cultured (PMID 15086530)
